Tricarboxylic acid cycle in Rhodopseudomonas palustris (strain TIE-1)

Class: Carbohydrate metabolism

Sub-pathway: oxaloacetate from (S)-malate (quinone route)
Step 1 of 1: Probable malate:quinone oxidoreductase, gene mqo (Rpal_1548), UniProt B3QK65, EC 1.1.5.4
  (S)-malate + a quinone = a quinol + oxaloacetate [RHEA:46012]
  Cofactors: FAD
  Evidence for the pathway: by sequence model

Sub-pathway: succinate from succinyl-CoA (ligase route)
Step 1 of 1: Succinate--CoA ligase [ADP-forming] subunit beta, gene sucC (Rpal_0186), UniProt B3Q760, EC 6.2.1.5
  succinyl-CoA + ADP + phosphate => succinate + ATP + CoA [RHEA:17661]
  succinyl-CoA + GDP + phosphate => GTP + succinate + CoA [RHEA:22120]
  Cofactors: Mg(2+)
  Function: Succinyl-CoA synthetase functions in the citric acid cycle (TCA), coupling the hydrolysis of succinyl-CoA to the synthesis of either ATP or GTP and thus represents the only step of substrate-level phosphorylation in the TCA. The beta subunit provides nucleotide specificity of the enzyme and binds the substrate succinate, while the binding sites for coenzyme A and phosphate are found in the alpha subunit.
  Evidence for the pathway: by sequence model
